isosafrole
Mus musculus, Comparative Toxicogenomics Database, MeSH C015959

Isosafrole results in increased expression of protein:
- Ahr (PMID 8722114)

Isosafrole results in increased expression of mRNA:
- Cyp1a2 (PMID 8722114)
